# Osteoporosis, Age-Related
Organism: Homo sapiens
Source: DisGeNet, disease

Members (59):
ACTG1, ADCY5, ANTXR2, ANXA2, ATIC, CA2, CALCR, CAP1, CCT2, COL1A1, COL1A2, CYP19A1, CYP24A1, ENO1, FGA, FGB, GAPDH, GORAB, GPC6, GPD2, GPX1, GSN, IDH2, IL6, IL6R, KL, LRP5, LTF, MGLL, OXCT1, P4HB, PARK7, PDLIM4, PGLS, PKM, PLEK, PNP, POMC, PRDX3, PSMA2, PSMA5, PTH, RAB7B, REN, RSU1, SOD2, TGFB1, TLN1, TNFRSF11B, TNFSF11
TPI1, TPM4, TUBA1B, U2AF1, VCL, VDR, WDR1, WNT1, ZDHHC13